A human signalling or metabolic network element (an asterisk marks a variant)

Definition:
AvrA -| NFKBIA

Steps:
Step 1: AvrA (yopJ) inhibits NFKBIA.

Perturbants:
K08598 (AvrA)  yopJ; YopJ protease family

Genes:
NFKBIA; NFKB inhibitor alpha (GeneID 4792)

The network described above: Salmonella AvrA to TNF-NFKB signaling pathway
KEGG network element N01123, Homo sapiens
Type: Pathogen

Network maps:
TNF signaling (nt06516)
Salmonella (nt06181)

Pathways:
Salmonella infection (hsa05132)

Diseases:
Salmonellosis (H00113)

References:
Ye Z et al. Salmonella effector AvrA regulation of colonic epithelial cell inflammation by deubiquitination. Am J Pathol 171:882-92 (2007) doi:10.2353/ajpath.2007.070220
Collier-Hyams LS et al. Cutting edge: Salmonella AvrA effector inhibits the key proinflammatory, anti-apoptotic NF-kappa B pathway. J Immunol 169:2846-50 (2002) doi:10.4049/jimmunol.169.6.2846
